Organism: Homo sapiens
Source: HGNC, mainclass

Members (3):
- SCYL1, SCYL2, SCYL3

Category: SCY1 like pseudokinases